Organism: Fragaria vesca
Source: GreenCells (part 1 of 2)
Tissue: leaf

Markers from single-cell data (mRNA) (2815):
- LOC101298386
- LOC101312479
- LOC101307975
- LOC101311719
- LOC101293903 (F-box/kelch-repeat protein At1g15670-like)
- LOC101291038 (F-box/kelch-repeat protein At2g44130-like)
- LOC101296550
- LOC105352513
- LOC101294192
- LOC101294480
- LOC101294639 (uncharacterized LOC101294639)
- LOC105350261
- LOC101293922
- LOC101313381
- LOC101294792
- LOC101296978
- LOC101292119
- LOC101310161 (uncharacterized LOC101310161)
- LOC101292817
- LOC101302441 (monofunctional riboflavin biosynthesis protein RIBA 3, chloroplastic)
- LOC101300100
- LOC105351448 (NAD(P)H-quinone oxidoreductase subunit S, chloroplastic)
- LOC101305931
- LOC101292381
- LOC101294664
- LOC101311427
- LOC101309867
- LOC101297328
- LOC101315338
- LOC101295944
- LOC101292725
- LOC101302119
- LOC101298440
- LOC101309568
- LOC101293578
- LOC101307625
- LOC101302730
- LOC101302142
- LOC101308310
- LOC101291466
- LOC101312360
- LOC101309907 (K(+) efflux antiporter 3, chloroplastic)
- LOC101305062 (probable membrane-associated kinase regulator 1)
- LOC101313374
- LOC101299765
- LOC101315392
- LOC101315399
- LOC101296207
- LOC101301390
- LOC101290752
- LOC101315065
- LOC101296226
- LOC101299779
- LOC101310653 (malate dehydrogenase, glyoxysomal)
- LOC101301839
- LOC101306771
- LOC101314794
- LOC101305877
- LOC101312821
- LOC101307853
- LOC101308057
- LOC101315432
- LOC101312839
- LOC101294104
- LOC101301597 (pentatricopeptide repeat-containing protein At3g58590)
- LOC101294976
- LOC105353180
- LOC101295445
- LOC101314352
- LOC101301919
- LOC101295056 (uncharacterized LOC101295056)
- LOC101296626
- LOC101295756
- LOC101313920
- LOC101290843
- LOC101315083
- LOC101312233
- LOC101301639
- LOC105349893
- LOC101314802
- LOC101311246
- LOC101303873
- LOC101296032
- LOC101314966
- LOC101292815
- LOC101303037
- LOC101309478
- LOC101292766
- LOC101297707
- LOC101306015 (chlorophyll a-b binding protein of LHCII type 1-like)
- LOC101305728
- LOC101312960 (uncharacterized LOC101312960)
- LOC101295880
- LOC101296588 (chlorophyll a-b binding protein 8, chloroplastic)
- LOC101305949
- LOC101298307
- LOC101291702
- LOC101291214
- LOC101297818
- LOC101307272
- LOC101300212
- LOC101304937
- LOC101291447
- LOC101315448
- LOC101301492
- LOC101291028
- LOC101293258
- LOC101314378
- LOC101293799
- LOC101312571
- LOC101293059
- LOC101315274
- LOC101292098
- LOC101311509
- LOC101296268
- LOC101297204 (ATP synthase delta chain, chloroplastic)
- LOC101295535
- LOC101314086
- LOC101292130
- LOC101314422
- LOC101308662
- LOC101300606
- LOC101305298
- LOC101314752
- LOC101292571
- LOC101311793
- LOC101297311 (50S ribosomal protein L11, chloroplastic)
- LOC101313805 (50S ribosomal protein L19, chloroplastic)
- LOC101314257
- LOC101308296 (peroxiredoxin-2E-2, chloroplastic)
- LOC101291824
- LOC101293037 (50S ribosomal protein L29, chloroplastic)
- LOC101301039
- LOC101294175
- LOC101294172
- LOC101294411
- LOC101303081 (uncharacterized LOC101303081)
- LOC101309506
- LOC101314888 (uncharacterized LOC101314888)
- LOC101298747
- LOC101303515
- LOC101311094 (phosphoribulokinase, chloroplastic)
- LOC101306835
- LOC101306894
- LOC101304237
- LOC101294262
- LOC101290691
- LOC101314300
- LOC101298138
- LOC101302488
- LOC101303521
- LOC101310181
- LOC101292662
- LOC101295688
- LOC101299677 (uncharacterized LOC101299677)
- LOC101301838
- LOC101293139
- LOC101290736
- LOC101305383
- LOC101310114
- LOC101304884
- LOC101292937
- LOC101293072
- LOC101294062
- LOC101295027
- LOC101293189
- LOC101312487
- LOC101312201
- LOC101298688
- LOC101309900
- LOC101293623
- LOC101292022
- LOC101297968
- LOC101297039
- LOC101302838 (thylakoid lumenal 29 kDa protein, chloroplastic)
- LOC101305888
- LOC101293135
- LOC101297396
- LOC101292206
- LOC101296797
- LOC101293391
- LOC101307224
- LOC101292498
- LOC101298526
- LOC101313191
- LOC101291014
- LOC101298630
- LOC105351250
- LOC101310099 (uncharacterized LOC101310099)
- LOC101308648
- LOC101307506
- LOC101315299
- LOC101299245 (uncharacterized LOC101299245)
- LOC101312281
- LOC101310277
- LOC101302133
- LOC101313964
- LOC101313779
- LOC101299710 (uroporphyrinogen decarboxylase, chloroplastic)
- LOC101308551
- LOC101307586
- LOC101295286
- LOC101304397
- LOC101306511
- LOC101306480
- LOC101295703
- LOC101311105
- LOC101292425
- LOC101313340
- LOC101291448
- LOC101291295
- LOC101296188 (ribulose bisphosphate carboxylase/oxygenase activase, chloroplastic-like)
- LOC101296692
- LOC101305273
- LOC101299455
- LOC101308455
- LOC101300356
- LOC101298320
- LOC101309426
- LOC101306048
- LOC101308862
- LOC101311975
- LOC101294400
- LOC101293627
- LOC101314436
- LOC101294638
- LOC101295777
- LOC101314067
- LOC105352282
- LOC101294025
- LOC105353153
- LOC101304137 (thylakoid lumenal 17.4 kDa protein, chloroplastic)
- LOC101305773
- LOC101297045
- LOC101306274
- LOC101307241
- LOC101296387
- LOC101299797
- LOC101308396
- LOC101304770
- LOC101299274
- LOC101308573
- LOC101295149
- LOC101303902
- LOC101296738
- LOC101315071
- LOC101292567
- LOC101307988
- LOC101314027
- LOC101301311
- LOC101297519
- LOC101314514
- LOC101305509
- LOC101304870
- LOC101311538
- LOC101294004
- LOC101291311
- LOC101303084
- LOC101302885
- LOC101302662 (psbP domain-containing protein 3, chloroplastic)
- LOC101309852
- LOC101310745
- LOC101303675
- LOC101305907
- LOC101298149
- LOC101314681
- LOC101294878
- LOC101306500
- LOC101298387
- LOC101314147
- LOC101312554 (photosynthetic NDH subunit of subcomplex B 2, chloroplastic)
- LOC101307510
- LOC101298550
- LOC101313403
- LOC101306189
- LOC101293946
- LOC101305758
- LOC101297791
- LOC101312849
- LOC101310852
- LOC101312490
- LOC101292632
- LOC101296328
- LOC101293896
- LOC101300193
- LOC101313652
- LOC101306577
- LOC101314019
- LOC101314968
- LOC101311062
- LOC101295894
- LOC101312720 (60S ribosomal protein L17-2)
- LOC101295420
- LOC101296557
- LOC101306655
- LOC101311885
- LOC101312399
- LOC101298421
- LOC101302475
- LOC101311780
- LOC101309459
- LOC101296996
- LOC101292894
- LOC101308448
- LOC101310860
- LOC101309529
- LOC101315305 (ATP-dependent zinc metalloprotease FTSH, chloroplastic)
- LOC101295248
- LOC101296386
- LOC101314004
- LOC101300414
- LOC101293876
- LOC101296903
- LOC101300760
- LOC105350098
- LOC101293892
- LOC101309988
- LOC101312589
- LOC101298098
- LOC101300162
- LOC101313042
- LOC101295585
- LOC101297431
- LOC101299791 (translation factor GUF1 homolog, chloroplastic)
- LOC101309913
- LOC101314036 (LL-diaminopimelate aminotransferase, chloroplastic)
- LOC101303102
- LOC101296057
- LOC101313863
- LOC101295130
- LOC101303948
- LOC101293316
- LOC101309364
- LOC101314225
- LOC101299100
- LOC101303256 (ribulose bisphosphate carboxylase/oxygenase activase, chloroplastic)
- LOC101295509
- LOC101301959
- LOC101296523
- LOC101291623
- LOC101312482
- LOC101300872
- LOC101299599
- LOC101291981
- LOC101312338
- LOC101309849 (COBW domain-containing protein 1)
- LOC101299412
- LOC101299993
- LOC101312343
- LOC101295747
- LOC101301462
- LOC101309908
- LOC101293772
- LOC101310353 (uncharacterized LOC101310353)
- LOC101313491
- LOC101307773
- LOC101303242
- LOC101301891
- LOC101314998
- LOC101312374
- LOC101303259
- LOC101293634
- LOC101304383
- LOC101307989
- LOC101301701
- LOC101300524
- LOC101307564
- LOC101313639
- LOC101292610
- LOC101302515
- LOC101309594
- LOC101291712
- LOC101300638
- LOC101295007
- LOC101304190
- LOC101314208
- LOC101300021 (photosynthetic NDH subunit of subcomplex B 3, chloroplastic)
- LOC101297776
- LOC101299355
- LOC101294290
- LOC101315306
- LOC101313059
- LOC101296421
- LOC101312045
- LOC101306225
- LOC101304060
- LOC101291219
- LOC101311578
- LOC101303623
- LOC101313255
- LOC101294332
- LOC101290784
- LOC101303472
- LOC101306781
- LOC101291144
- LOC101295548
- LOC101295135
- LOC101308900
- LOC101312798
- LOC101303741
- LOC105349306
- LOC101293043
- LOC105349277
- LOC101297070
- LOC101300311 (4-diphosphocytidyl-2-C-methyl-D-erythritol kinase, chloroplastic/chromoplastic)
- LOC101314642
- LOC101296789
- LOC101290801
- LOC101296266
- LOC101313861
- LOC101291878
- LOC101307312 (uncharacterized aarF domain-containing protein kinase At4g31390, chloroplastic)
- LOC101315258
- LOC101299074 (cytochrome P450 CYP72A219-like)
- LOC101297224
- LOC101292746
- LOC101315268
- LOC101293625
- LOC101300200
- LOC101297178 (fe-S cluster assembly factor HCF101, chloroplastic)
- LOC101292363
- LOC101306021 (omega-3 fatty acid desaturase, endoplasmic reticulum)
- LOC101304525
- LOC101305974
- LOC101298444 (probable inactive shikimate kinase like 1, chloroplastic)
- LOC101297379
- LOC101304488
- LOC101294139
- LOC101294748 (uncharacterized LOC101294748)
- LOC101310874
- LOC101291766 (zeaxanthin epoxidase, chloroplastic-like)
- LOC101296384
- LOC101297288
- LOC101310135 (ATP-dependent Clp protease proteolytic subunit-related protein 3, chloroplastic)
- LOC101297958
- LOC101315114
- LOC101300349
- LOC101304774
- LOC101308816
- LOC101305839
- LOC101292433
- LOC101304991
- LOC101295716
- LOC101312911
- LOC101310298
- LOC101291173
- LOC101299839
- LOC101297926
- LOC101308716 (elongation factor 1-gamma-like)
- LOC101309761
- LOC101310572 (sufE-like protein, chloroplastic)
- LOC101306237
- LOC101313350
- LOC101303917
- LOC101299720
- LOC101314432
- LOC101300687
- LOC101306078
- LOC101314105 (pyrophosphate-energized vacuolar membrane proton pump-like)
- LOC101314838
- LOC101296856
- LOC101296114
- LOC101309283
- LOC101305698
- LOC101305533
- LOC101292131
- LOC101290710
- LOC101292053
- LOC101314717
- LOC101307187
- LOC101304917
- LOC101310875
- LOC101305641
- LOC101305667
- LOC101302917
- LOC101313643
- LOC101311079
- LOC101290934
- LOC101314214
- LOC101296703
- LOC101300988
- LOC101302007
- LOC101296162
- LOC101291333
- LOC101295814
- LOC101302446
- LOC101305242
- LOC101300366
- LOC101313018
- LOC101300042
- LOC105349868 (uncharacterized LOC105349868)
- LOC101308493
- LOC101309038
- LOC101294000
- LOC101299886
- LOC101311888
- LOC105351808
- LOC101298019
- LOC101314220
- LOC101313344
- LOC101314444
- LOC101294558
- LOC101312728
- LOC101311592
- LOC105350615
- LOC105351807
- LOC101301679 (nudix hydrolase 18, mitochondrial-like)
- LOC101294151
- LOC101303937
- LOC101301424
- LOC101298195
- LOC101297729 (protein FAM133-like)
- LOC101314995
- LOC101311994
- LOC101308847
- LOC101306206
- LOC101299242
- LOC101291241
- LOC101294524
- LOC101295918
- LOC101299177
- LOC101312761
- LOC101307057
- LOC101300822
- LOC101315050
- LOC101307906
- LOC101301834
- LOC105351813
- LOC101306645
- LOC101304232
- LOC101304216
- LOC101309420
- LOC101305600
- LOC101308180
- LOC101307932
- LOC105351148
- LOC101307670
- LOC105351361
- LOC101301081
- LOC101291619
- LOC101306694
- LOC101291378
- LOC101311602
- LOC105351825
- LOC101297545
- LOC105351217
- LOC101315073
- LOC101299585
- LOC101302462
- LOC101311692
- LOC101295986
- LOC101302796 (uncharacterized LOC101302796)
- LOC101304845
- LOC105349312
- LOC101309648
- LOC105352906
- LOC101305760
- LOC101310433
- LOC101308137
- LOC105351099
- LOC101309445
- LOC101310765
- LOC101312485
- LOC101292980
- LOC101298447
- LOC101300796
- LOC101295865
- LOC101311752
- LOC101299951
- LOC101293789
- LOC101295258 (heat stress transcription factor A-3)
- LOC101292587
- LOC101295697
- LOC101297249
- LOC101303682
- LOC101302987
- LOC101311572
- LOC101294358
- LOC101303124
- LOC101313141
- LOC101300168
- LOC101311683
- LOC101303332
- LOC101315048
- LOC101302295
- LOC101309720
- LOC101304842
- LOC101305798
- LOC101302228
- LOC101292026
- LOC101303095
- LOC101294250 (serine/arginine-rich splicing factor SR45a)
- LOC101302836
- LOC101311825
- LOC101308465
- LOC101298939 (protein phosphatase 2C 37)
- LOC101301308
- LOC101302651
- LOC101306537
- LOC101301528
- LOC101296530
- LOC101293650
- LOC101293553
- LOC101305902
- LOC101295636
- LOC101312702
- LOC101290859
- LOC101290896
- LOC101310945
- LOC101311607 (uncharacterized LOC101311607)
- LOC101293012
- LOC101298539
- LOC101295235
- LOC101307381
- LOC101304001
- LOC101295256
- LOC101305735
- LOC101292861
- LOC101306915
- LOC101290967
- LOC101313586
- LOC101302981
- LOC101299832
- LOC101305228
- LOC101294772
- LOC101294809
- LOC101310412
- LOC101291255
- LOC101302982
- LOC105352373 (uncharacterized LOC105352373)
- LOC101312692
- LOC101296464
- LOC101311755
- LOC101315339
- LOC101298915
- LOC101311938
- LOC101293710
- LOC101303934
- LOC105352404
- LOC101307198
- LOC101296049 (transcription factor GTE7-like)
- LOC101300701
- LOC101293773 (uncharacterized transporter YBR287W)
- LOC101300938
- LOC101311127 (serine/threonine-protein kinase SAPK1)
- LOC101298361
- LOC101295839
- LOC101304440
- LOC101315253
- LOC101305541 (photosystem II 10 kDa polypeptide, chloroplastic)
- LOC101301819
- LOC101312685
- LOC101312066
- LOC101299626
- LOC101290969
- LOC101306978 (photosystem II 22 kDa protein, chloroplastic)
- LOC101296006
- LOC101292384
- LOC101300562
- LOC101293466
- LOC101308650
- LOC101315018
- LOC101290860
- LOC101308151
- LOC101295423
- LOC101296736
- LOC101297664
- LOC101293410
- LOC101310430
- LOC101299419
- LOC101299249
- LOC101296804
- LOC101292654
- LOC101302825
- LOC101307981
- LOC101301669 (photosystem I reaction center subunit II, chloroplastic-like)
- LOC101297120
- LOC101298445
- LOC101301393
- LOC101309318
- LOC101313705
- LOC101314855
- LOC101306715 (galactinol synthase 1)
- LOC101303533
- LOC101312555 (2-Cys peroxiredoxin BAS1, chloroplastic)
- LOC101304254
- LOC101297758
- LOC101309317
- LOC101298126
- LOC101306899
- LOC101304831
- LOC101291254
- LOC101312654 (50S ribosomal protein L27, chloroplastic)
- LOC101296704
- LOC101294589 (protein CURVATURE THYLAKOID 1B, chloroplastic)
- LOC105352396
- LOC101310140
- LOC101310664
- LOC101294770 (phosphoglycolate phosphatase 1B, chloroplastic-like)
- LOC101297911 (aminomethyltransferase, mitochondrial)
- LOC101309082
- LOC101307837 (serine hydroxymethyltransferase, mitochondrial)
- LOC101290935
- LOC101305363
- LOC105349460
- LOC101309848
- LOC101314173
- LOC101307033
- LOC101291547
- LOC101290741 (outer envelope pore protein 16, chloroplastic)
- LOC101309056
- LOC101308733
- LOC101306723 (30S ribosomal protein S9, chloroplastic)
- LOC101297813
- LOC101307851
- LOC101313998
- LOC101314456
- LOC101292799
- LOC101291430
- LOC101307677
- LOC101298715
- LOC101313126
- LOC101310363
- LOC101307392
- LOC101313429
- LOC101312940
- LOC101296807
- LOC101293064
- LOC101304363
- LOC101310403
- LOC101292431
- LOC101313393
- LOC101294194 (alanine aminotransferase 2)
- LOC101295036
- LOC101297757
- LOC101290865
- LOC101303840
- LOC101298336
- LOC101305189
- LOC101296438
- LOC101304491
- LOC105351659
- LOC101311593
- LOC101311974
- LOC105351120
- LOC101310747
- LOC101313412
- LOC101295082
- LOC101291505
- LOC101291258
- LOC101301233
- LOC101293577
- LOC101313724
- LOC101309578
- LOC101309923
- LOC101305492
- LOC101310739
- LOC101292354
- LOC101305151
- LOC101304564
- LOC101299700
- LOC105351460
- LOC101304511
- LOC105351064
- LOC101308708
- LOC105351742
- LOC101295589
- LOC101296189
- LOC101296569
- LOC101294724
- LOC101298724
- LOC101304470
- LOC101296693 (nucleolar protein 58-like)
- LOC101304657
- LOC101296358
- LOC105349697
- LOC101301403
- LOC101299007
- LOC101310813
- LOC101310876
- LOC101308779
- LOC101298412
- LOC101306925 (uncharacterized LOC101306925)
- LOC101301088
- LOC105349828
- LOC101296642
- LOC101297897
- LOC101292915
- LOC101293345
- LOC101296802
- LOC101311145
- LOC101314871
- LOC101306808
- LOC101298627
- LOC101310248
- LOC101293076 (uncharacterized LOC101293076)
- LOC101310347
- LOC101298000
- LOC101305087
- LOC105352423
- LOC101311702
- LOC101299650
- LOC101308128
- LOC105353126
- LOC101305827
- LOC105351447
- LOC101314074
- LOC101302043
- LOC101293643
- LOC101296164 (transcription factor ILR3-like)
- LOC105349761
- LOC101295635
- LOC101305373
- LOC101292388
- LOC101313302
- LOC101293628
- LOC101308352
- LOC101307728
- LOC101300046
- LOC101307100
- LOC105353441
- LOC101309030
- LOC101307808
- LOC101304589 (light-inducible protein CPRF2)
- LOC101305444
- LOC101295372 (ethylene-responsive transcription factor ERF106-like)
- LOC101296100
- LOC101292430 (protein ABCI7, chloroplastic)
- LOC101308758
- LOC101308390
- LOC101297476
- LOC105353455 (uncharacterized LOC105353455)
- LOC101313135 (uncharacterized LOC101313135)
- LOC101304740
- LOC105353074
- LOC105351319
- LOC101312827
- LOC101304882
- LOC101312734
- LOC101308066 (thioredoxin M4, chloroplastic)
- LOC101310802
- LOC101309390 (ethylene-responsive transcription factor RAP2-7-like)
- LOC101300573
- LOC101291379
- LOC101309787
- LOC101301443
- LOC101302157
- LOC101312918
- LOC101308457
- LOC101306033
- LOC101307105
- LOC101304221
- LOC101310196
- LOC101303203 (zinc finger protein ZAT12-like)
- LOC101295573
- LOC101292159
- LOC101291529
- LOC101292676
- LOC101312865
- LOC101307793
- LOC101311914 (protein TRANSPARENT TESTA GLABRA 1)
- LOC101299856
- LOC101305110
- LOC101290690
- LOC101296816
- LOC101309652
- LOC101302104
- LOC101301097
- LOC105349702 (uncharacterized LOC105349702)
- LOC101312232 (putative peptidyl-tRNA hydrolase PTRHD1)
- LOC101300525 (proton pump-interactor 1)
- LOC101295438
- LOC101304704
- LOC101306590
- LOC101293882
- LOC101306953
- LOC101300649
- LOC101314052
- LOC101292757
- LOC101314269
- LOC101291905
- LOC101306467
- LOC105350386
- LOC101313842
- LOC101299422
- LOC101313035
- LOC101300722
- LOC101311853
- LOC101296454
- LOC101309248
- LOC101299862
- LOC101296105
- LOC101306370
- LOC101309603
- LOC105351497
- LOC101299229
- LOC101305236
- LOC101294326
- LOC101311965 (uncharacterized transporter YBR287W-like)
- LOC101299563
- LOC101308413
- LOC101305654
- LOC101290925 (trihelix transcription factor GT-2)
- LOC101299975
- LOC101295970
- LOC101299316
- LOC101306984
- LOC101309070
- LOC101308168
- LOC101295480
- LOC101301678
- LOC101295336
- LOC101299938 (histone H4)
- LOC101294921 (histone H4-like)
- LOC101304824
- LOC101293514
- LOC101305064 (probable transcription factor GLK2)
- LOC101299089
- LOC101303679
- LOC101299259
- LOC101301532
- LOC101300990
- LOC101301974
- LOC101313243
- LOC101302717
- LOC101298957
- LOC101302448
- LOC101311648
- LOC101304655
- LOC101315266
- LOC101297210
- LOC101308344
- LOC101313725
- LOC101295108
- LOC101312431
- LOC101304028
- LOC101306308
- LOC101296480
- LOC101313325
- LOC101308181
- LOC101310084
- LOC101311930
- LOC101293334
- LOC101292448
- LOC101313935
- LOC101300093
- LOC101309646
- LOC101294950
- LOC101296715
- LOC101300536
- LOC101309466
- LOC101309315
- LOC101295310
- LOC101296042
- LOC101299748
- LOC101303162
- LOC101295997
- LOC101300772
- LOC101312047 (putative E3 ubiquitin-protein ligase LIN-1)
- LOC101306326 (SNF1-related protein kinase regulatory subunit gamma-1)
- LOC101303680
- LOC101296800
- LOC101294301
- LOC101312514
- LOC101310935
- LOC101303938
- LOC101291956
- LOC101312221
- LOC101306447
- LOC101312558
- LOC101295221
- LOC101300994
- LOC101298221
- LOC101296055
- LOC101304273
- LOC101299807
- LOC101314333 (scarecrow-like protein 1)
- LOC101312155
- LOC101308261
- LOC101293560
- LOC101312801
- LOC101301945
- LOC101304729
- LOC101300226
- LOC101311772
- LOC101313531
- LOC101294849
- LOC101300385
- LOC101306119
- LOC101299067
- LOC101296452
- LOC101304448
- LOC101293053
- LOC101306812
- LOC101315108 (chaperone protein ClpD, chloroplastic)
- LOC101294646
- LOC101300446
- LOC101308833 (B-box zinc finger protein 24)
- LOC101305344
- LOC101298322
- LOC101311438
- LOC101297659
- LOC101312132
- LOC101290796 (signal recognition particle receptor subunit alpha homolog)
- LOC101301988
- LOC101304355 (uncharacterized LOC101304355)
- LOC101296010
- LOC105353017
- LOC101294128
- LOC101298515
- LOC105351664
- LOC101300307
- LOC101295364
- LOC101308494 (uncharacterized LOC101308494)
- LOC101299937
- LOC101296489
- LOC101302940
- LOC101310050
- LOC101312299
- LOC101311216
- LOC101295252
- LOC101306088
- LOC101294357
- LOC101293270
- LOC105353260
- LOC101309965
- LOC101294070
- LOC101293276 (protein NETWORKED 4A)
- LOC101301179
- LOC101296685
- LOC101308353
- LOC101291543
- LOC101309868
- LOC101303027 (GDSL esterase/lipase At5g55050-like)
- LOC101299227
- LOC101310349
- LOC101298613
- LOC101307886
- LOC101310235
- LOC101301490
- LOC101313949
- LOC105352244
- LOC105349473 (uncharacterized LOC105349473)
- LOC101301547
- LOC101312469
- LOC101302839 (uncharacterized LOC101302839)
- LOC101302102
- LOC101301518
- LOC101313110
- LOC101314524
- LOC101290924
- LOC101302557
- PTP
- LOC101302089 (protein EARLY RESPONSIVE TO DEHYDRATION 15)
- LOC101313571
- LOC101291757
- LOC101315007
- LOC101309499
- LOC101315082
- LOC101295048
- LOC101314507 (NAC domain-containing protein 2-like)
- LOC105351203
- LOC101298453
- LOC101313895
- LOC101295767
- LOC101294648 (60S ribosomal export protein NMD3-like)
- LOC101315019
- LOC101311431
- LOC101310326
- LOC101299415
- LOC101296971
- LOC101294051
- LOC101294564
- LOC101293330
- LOC101304203
- LOC101314427
- LOC101303079
- LOC101292878
- LOC101313283 (uncharacterized protein At5g02240)
- LOC101310587
- LOC101294038
- LOC101299410
- LOC101311399
- LOC101309359
- LOC101298314
- LOC101298728
- LOC101297437
- LOC101297318
- LOC101294615
- LOC101308815
- LOC101309767
- LOC101295885
- LOC101301122
- LOC101299901
- LOC101303578
- LOC101302495
- LOC101301410
- LOC101292775
- LOC101312253
- LOC101294795
- LOC101314047 (peptide chain release factor APG3, chloroplastic)
- LOC101292337
- LOC101296401
- LOC101301670
- LOC101294384
- LOC101291853
- LOC101312746
- LOC101309916
- LOC101293111
- LOC101307152
- LOC101305065
- LOC101293801
- LOC101310256
- LOC101296560
- LOC101292016
- LOC101308077
- LOC101306861
- LOC101315221
- LOC101295180
- LOC101303353
- LOC101306403
- LOC101306506
- LOC101302466
- LOC101305904
- LOC101303068
- LOC105352245
- LOC101311253
- LOC105349812
- LOC101300833
- LOC101304531
- LOC101313722
- LOC101307087
- LOC101306763
- LOC101292689
- LOC101303943
- LOC101295237
- LOC101308822
- LOC101310550 (uncharacterized LOC101310550)
- LOC101302854
- LOC101297424
- LOC101296628
- LOC101299516
- LOC101294127 (protein SENSITIVE TO PROTON RHIZOTOXICITY 1)
- LOC101300761
- LOC101298064
- LOC101291030
- LOC101313254
- LOC101295765
- LOC101294867
- LOC101296670
- LOC101311087
- LOC101315211 (protease Do-like 5, chloroplastic)
- LOC101308959
- LOC101290763
- LOC101300815
- LOC101291463
- LOC101298564
- LOC101298999
- LOC105350281 (uncharacterized LOC105350281)
- LOC105349779
- LOC101294131
- LOC101303455
- LOC101308297 (probable transcription factor GLK1)
- LOC101309739
- LOC101314240
- LOC101311790
- LOC101302103
- LOC101300304
- LOC101315287
- LOC101309305
- LOC101304348 (casein kinase I-like)
- LOC101311527
- LOC101301469
- LOC101310208
- LOC101304011
- LOC101293136
- LOC101313439
- LOC101311638
- LOC101315040 (uncharacterized LOC101315040)
- LOC101302409
- LOC101293287
- LOC101304934
- LOC101301598 (probable WRKY transcription factor 40)
- LOC101304719
- LOC101307147
- LOC101295264
- LOC101312775
- LOC101312966
- LOC101292865
- LOC101291142
- LOC105351285
- LOC101310836
- LOC101294339
- LOC101290812
- LOC101293411
- LOC101312616
- LOC101314484
- LOC101315157
- LOC101311776
- LOC101299699
- LOC101298066
- LOC101310007
- LOC101292809 (protein ALWAYS EARLY 2)
- LOC101304597
- LOC101313517
- LOC101304344
- LOC101305921
- LOC101314051
- LOC101306196
- LOC101312923 (probable alpha,alpha-trehalose-phosphate synthase [UDP-forming] 10)
- LOC101312507
- LOC101305746 (probable protein phosphatase 2C 40)
- LOC101306513
- LOC101292246
- LOC101306197
- LOC101302277
- LOC101305471
- LOC101299671
- LOC101300568 (MLO-like protein 6)
- LOC101297605
- LOC101294668
- LOC105350210 (uncharacterized LOC105350210)
- LOC101311068
- LOC101295602
- LOC101314290
- LOC101294910
- LOC101300702
- LOC101293201
- LOC101292561
- LOC101290803
- LOC101309484
- LOC101305486
- LOC101313435
- LOC101297633
- LOC101315127
- LOC101294751
- LOC101299444
- LOC101302916
- LOC101291642
- LOC101305009
- LOC101305309
- LOC101300208 (peptidyl-tRNA hydrolase 2, mitochondrial)
- LOC101294294
- LOC101301080
- LOC101306350
- LOC101298651
- LOC101295112
- LOC101296468
- LOC101303170
- LOC101312151 (ethylene-responsive transcription factor ERF061)
- LOC101304073
- LOC101312157
- LOC101291410
- LOC101308259
- LOC105351368
- LOC101303247 (uncharacterized LOC101303247)
- LOC101302692
- LOC101312762
- LOC101293205
- LOC101309483
- LOC101299830
- LOC101296124
- LOC101294592
- LOC101294385 (2-methylene-furan-3-one reductase-like)
- LOC101303933
- LOC101313839
- LOC101307417
- LOC101308981
- LOC101292742
- LOC101314010
- LOC101296381
- LOC101304858 (60S ribosomal protein L27a-3)
- LOC101293898 (60S ribosomal protein L10a-2)
- LOC101295733
- LOC101315444
- LOC101311882
- LOC101297772
- LOC101294213
- LOC101309731
- LOC101302556
- LOC101294790
- LOC101308208 (60S ribosomal protein L28-1)
- LOC101297577
- LOC101300811
- LOC101312573
- LOC101300262
- LOC101304857
- LOC101298121
- LOC101293240
- LOC101311136
- LOC101314799
- LOC101300389
- LOC101305700 (40S ribosomal protein S11)
- LOC101296604 (60S ribosomal protein L22-3)
- LOC101307730
- LOC101308099
- LOC101306353
- LOC101303809
- LOC101303386
- LOC101293212
- LOC101301524
- LOC101298104
- LOC101297003
- LOC101298603
- LOC101305941
- LOC101305194
- LOC101300331
- LOC101307042
- LOC101304100
- LOC101294738 (uncharacterized LOC101294738)
- LOC101297023
- LOC101297686
- LOC101311283
- LOC101299299
- LOC101296318
- LOC101312097
- LOC101311805
- LOC101306518 (ubiquitin-40S ribosomal protein S27a)
- LOC101299698
- LOC101298105
- LOC101294860
- LOC101303640 (uncharacterized LOC101303640)
- LOC101313202
- LOC101302303
- LOC101312508
- LOC101298237
- LOC101307513
- LOC101310891
- LOC101297080
- LOC101310052
- LOC101297555
- LOC101293614
- LOC101302952
- LOC101294142
- LOC101312214
- LOC101301636
- LOC101313567
- LOC101308161
- LOC101305628
- LOC101305334
- LOC101298234
- LOC101292701
- LOC101302180
- LOC101311879
- LOC101300213
- LOC101295353
- LOC101297871
- LOC101315436
- LOC101307696
- LOC101298664
- LOC101312653
- LOC101313566
- LOC101311551
- LOC101312769
- LOC101303309
- LOC101305861
- LOC101294150
- LOC101297916
- LOC101309579
- LOC101306223
- LOC101305205
- LOC105349793
- LOC101314210
- LOC101295352 (60S ribosomal protein L7-2)
- LOC101299737
- LOC101295574
- LOC101293582 (uncharacterized LOC101293582)
- LOC101314841
- LOC101312272
- LOC101315094
- LOC101305626 (tropinone reductase homolog At1g07440-like)
- LOC101301285
- LOC101314953
- LOC101312311
- LOC101292404
- LOC101296410
- LOC101299001
- LOC101299392
- LOC101292310
- LOC101293886
- LOC101310838
- LOC101315382

Cell type: Mesophyll cells, leaf
